Reaction: M_3_Hydroxy_isobutyrate (MNXM12158) + CoA (MNXM727276) = M_3_Hydroxy_isobutyryl_CoA (MNXM12159) + H2O (WATER)
Not balanced or not checked.
Compounds:
- M_3_Hydroxy_isobutyrate (MNXM12158; seedM:cpd16269)
- CoA (MNXM727276; chebi:57287), C21H32N7O16P3S, charge -4, SMILES CC(C)(COP(=O)([O-])OP(=O)([O-])OC[C@H]1O[C@@H](N2C=NC3=C2N=CN=C3N)[C@H](O)[C@@H]1OP(=O)([O-])[O-])[C@@H](O)C(=O)NCCC(=O)NCCS
- M_3_Hydroxy_isobutyryl_CoA (MNXM12159; seedM:cpd16268)
- H2O (WATER; mnx:WATER), H2O, charge 0, SMILES [H]O[H]

The same reaction in each source database:
- ModelSEED: H2O + M_3_Hydroxy_isobutyryl_CoA = CoA + 2 H+ + M_3_Hydroxy_isobutyrate

Names: 3_Hydroxyisobutyryl_CoA_hydrolase; 3HIBUTCOAH

Source identifiers: ModelSEED rxn11392
MetaNetX MNXR136664
